Pathway figure: LncRNAs in the VEGF and Akt Pathway in RCC
Paper: Exploring the role of long non-coding RNAs in renal cell carcinoma: insights into signaling pathways. Hanan A. Rizk, et al. Cancer Cell Int. 2026;26(NA). PMC12860046, F2
Candidate Homo sapiens genes, from OCR of the figure and alias matching: VEGFA, PANTR1, MALAT1, HOTAIR, BAD, DUXAP9, AGAP2-AS1, SPRY4-IT1, SRC, DANCR, SNHG1, GPRC5D-AS1, CDH1, CDH2

Caption: Role of lncRNAs in the VEGF and Akt Pathway in RCC. Oncogenic lncRNAs, including HOTAIR, TCL6, SPRY4-IT1, ZNF180-2, and GPRC5D-AS1, promote tumor progression by activating the Src/Akt pathway, driving EMT, a critical process for metastasis. lncRNAs such as DUXAP9 and DANCR activate the Akt-GSK3β-Snail Pathway, leading to GSK3β inhibition and Snail stabilization. AGAP2-AS1, MALAT1, HOTAIR, SNHG1, and PANTR1 are upregulated in RCC and contribute to tumor angiogenesis, cell survival, proliferation, and metastasis via regulating the VEGF and Akt pathways. AGAP2-AS1 and SNHG1 enhance VEGF signaling. MALAT1 activates VEGF-A/VEGFR and Akt pathways. HOTAIR activates PI3K/Akt. PANTR1 regulates VEGF-A expression
